NMT2 (N-myristoyltransferase 2)
Signalling relations curated in SPIKE. Organism: Homo sapiens.

- Interacts with: BCL2 (IP) [PMID 16530191]; TP53 (IP) [PMID 16530191]; CASP3 (IP) [PMID 16530191]